OCEL1: innate immunity interactions
Curated in InnateDB. Organism: Homo sapiens.

APP interacts with OCEL1 (physical association). protein array, PMID 21832049
Phosphorylation of OCEL1 by SRPK1 (phosphorylation reaction; SRPK1 as enzyme, OCEL1 as enzyme target). protein kinase assay, PMID 23602568